Curated chemical-gene interactions, Comparative Toxicogenomics Database
Organism: Rattus norvegicus

Effects on cell and tissue processes:
- [the compound results in decreased activity of HNMT protein] which results in decreased regulation of blood pressure, in Blood Vessels (PMID 9050021)

Compound: metoprine (MeSH C006308)
